lipA, lipoate synthase (Escherichia coli K-12)

Lipid-related gene in the LIPID MAPS Proteome Database (LMP007606). Gene ID 945227. UniProt P60716.

Synonyms: ECK0621; JW0623; lip
Summary: Radical SAM superfamily. [More information is available at EcoGene: EG11306]. LipA is required for the step of lipoate biosynthesis at which sulfur is inserted into the octanoyl side-chain of an octanoylated E2 domain, to form the lipoate moiety . [More information is available at EcoCyc: EG11306].
Catalytic Activity: Protein N(6)-(octanoyl)lysine + 2 sulfur- (sulfur carrier) + 2 S-adenosyl-L-methionine = protein N(6)- (lipoyl)lysine + 2 (sulfur carrier) + 2 L-methionine + 2 5'- deoxyadenosine. {ECO:0000269 PubMed:15157071}.
Cofactor: Name=[4Fe-4S] cluster; Xref=ChEBI:CHEBI:49883; Evidence={ECO:0000269 PubMed:15362861}; Note=Binds 2 [4Fe-4S] clusters per subunit. One cluster is coordinated with 3 cysteines and an exchangeable S-adenosyl-L- methionine. {ECO:0000269 PubMed:15362861};
Enzyme Regulation: Inhibited by the AdoMet analog S-adenosyl homocysteine.
Function: Catalyzes the radical-mediated insertion of two sulfur atoms into the C-6 and C-8 positions of the octanoyl moiety bound to the lipoyl domains of lipoate-dependent enzymes, thereby converting the octanoylated domains into lipoylated derivatives. Free octanoate is not a substrate for LipA. {ECO:0000269 PubMed:11106496, ECO:0000269 PubMed:14700636, ECO:0000269 PubMed:15157071}.
Pathway: Protein modification; protein lipoylation via endogenous pathway; protein N(6)-(lipoyl)lysine from octanoyl-[acyl-carrier- protein]: step 2/2. {ECO:0000269 PubMed:15112987}.
Similarity: Belongs to the radical SAM superfamily. Lipoyl synthase family. {ECO:0000305}.
Subcellular Location: Cytoplasm.
Subunit: Monomer or homodimer.
KEGG pathways: Lipoic acid metabolism; Metabolic pathways
BioCyc pathways: lipoate biosynthesis and incorporation I; lipoate biosynthesis and incorporation II
GO function: 4 iron, 4 sulfur cluster binding (IDA); alpha-ketoacid dehydrogenase activity (IMP); lipoate synthase activity (IDA); metal ion binding (IEA)
GO process: lipoate biosynthetic process (IMP); oxidation-reduction process (IMP); protein lipoylation (IDA)
GO component: cytoplasm (IDA)
Domains: Aldolase-type TIM barrel; Elongator protein 3/MiaB/NifB; Lipoyl synthase; Radical SAM